esterified suberin biosynthesis

Source: MetaCyc pathway diagram

Processes:
1. feruloyl-CoA + 16-hydroxypalmitate => 16-feruloyloxypalmitate + coenzyme A
   catalysed by: omega-hydroxypalmitate O-feruloyl transferase [multifunctional] (needs or is activated by Ca2+) (inhibited by Zn2+, Ba2+, Mn2+, Mg2+, Ni2+, Cu2+); 16-hydroxypalmitate O-feruloyl ltransferase; ω-hydroxypalmitate O-feruloyl transferase

Identifier: PWY-7120
